Interphase rDNA condensation requires Cdc14p, Hmo1p, Rpd3p
GO-CAM causal activity model. Organism: Saccharomyces cerevisiae S288C.

Activities:
1. double-stranded DNA binding, enabled by HMO1 [direct assay: PMID 15507436, PMID 16533046]
   occurs in: nucleolus [PMID 12374750]
   part of: rDNA chromatin condensation [PMID 35477092]

2. phosphoprotein phosphatase activity, enabled by CDC14 [direct assay: PMID 9295359]
   occurs in: nucleolus [PMID 36259662]
   part of: rDNA chromatin condensation [PMID 35477092]

3. histone deacetylase activity, enabled by RPD3 [direct assay, mutant phenotype: PMID 12110674, PMID 8962081, PMID 9512514, PMID 9572144]
   part of: rDNA chromatin condensation [PMID 35477092]

Gene products: CDC14, HMO1, RPD3